MNXR172375: pteridine reductase

Reaction: Pteridine reductase + NADH = Enzyme-ligand complex
Not balanced or not checked.
EC numbers: 1.5.1.33 (pteridine reductase)

The same reaction in each source database:
- SABIO-RK 14518: NADH + Pteridine reductase = Enzyme-ligand complex
